Neurokinin 3 Receptor Antagonists Compared With Serotonin Norepinephrine Reuptake Inhibitors for Non-Hormonal Treatment of Menopausal Hot Flushes: A Systematic Qualitative Review
Neurokinin 3 Receptor Antagonists Compared With Serotonin Norepinephrine Reuptake Inhibitors for Non-Hormonal Treatment of Menopausal Hot Flushes: A Systematic Qualitative Review. Sara J. Menown, et al. Adv Ther. 2021;38(10):5025-5045. PMC8478773, F1

Relationship between KNDy neurons, GnRH neurons, and the heat-defence pathway. KNDy neurones in the infundibular nucleus secrete the neuropeptides Kiss (encoded by the KISS1 gene), NKB (encoded by the TAC3 gene) and Dyn (encoded by the PDYN gene). NKB and Dyn act autosynaptically, stimulating and inhibiting further Kiss release, respectively. Kiss acts on GnRH neurones. GnRH stimulates LH and FSH release from the anterior pituitary which stimulates ovarian sex steroid production. During menopause, lack of oestradiol (E2) negative feedback results in increased expression of KISS1 and TAC3 mRNA but decreased expression of PDYN mRNA. Consequently, KNDy neurones become hypertrophied, as seen by increased size of nuclei/nucleoli and increased Nissl substance. KNDy neurones project to the hypothalamic thermoregulatory centre (the median POA and adjacent MnPO). During menopause, the increase in NKB signalling and overstimulation of KNDy neurons increases activity in the thermoregulatory centre which then becomes hypersensitive to external cues from peripheral sensors, leading to activation of heat dissipation effectors. KNDy kisspeptin–neurokinin B–dynorphin, Kiss kisspeptin, NKB neurokinin B, Dyn dynorphin, GnRH gonadotropin-releasing hormone, LH luteinizing hormone, FSH follicle-stimulating hormone, POA pre-optic area, MnPO median preoptic nucleus, E2 oestradiol, ERα oestrogen receptor alpha, PR progesterone receptor, KISS1 kisspeptin gene, TAC3 tachykinin 3 gene, PDYN prodynorphin gene. The figure was created with BioRender.com

Candidate Homo sapiens genes, from OCR of the figure and alias matching: TAC3, GNRH1, GNRH2, CGA, LHB, BRD2, FSHB, UHMK1, PTGER4, KISS1, PDYN
